A drug

## Properties
  Source: Schizonepeta tenuifolia
  Component: l-Pulegone, d-Menthone, l-Isomenthone, d-Limonene, Isopulegone, alpha-Pinene, beta-Pinene, Camphene, Piperitone, Piperitenone, Caryophyllene, beta-Elemene, beta-Humulene, 3-Octanone, 3-Octanol, 1-Octen-3-ol, Diosmetin, Hesperetin, Luteolin, (-)-Pulegone, Schizonepetoside A, Schizonepetoside B, Schizonepetoside C, Schizonepetoside D, Schizonepetoside E, Apigenin 7-O-beta-D-glucoside

## Efficacy
  Analgesic, Antibacterial

Name of this drug: Schizonepeta spike (JP18)
KEGG drug D06711
Also called: Powdered schizonepeta spike (Non-JPS); Schizonepeta spike (TN)

## Classification
  Therapeutic category of drugs in Japan > 5  Crude drugs and Chinese medicine formulations > 51  Crude drugs > 510  Crude drugs > 5100  Crude drugs
  Risk category of Japanese OTC drugs > Second-class OTC drugs > Crude drugs > Schizonepeta spike
  Risk category of Japanese OTC drugs > Third-class OTC drugs > Crude drugs > Schizonepeta spike
  Traditional Chinese Medicine in Japan > Crude drugs > Diaphoretic drugs > Diaphoretic drugs pungent in flavor and warm in property
  Crude drugs > Dicot plants: asterids > Lamiaceae (mint family)
  Drugs listed in the Japanese Pharmacopoeia > Crude drugs
  Drugs listed in the Japanese Pharmacopoeia > Crude drugs (non-JPS)

## Comment
  Lamiaceae (mint family) Schizonepeta stem, leaf, spike
  Major component: (+)-Menthone
  Powdered product: Standards for non-pharmacopoeial crude drugs
  Therapeutic category: 5100
  Product: D06711<JP>

## Cross-references
  PubChem: 47208362
